Ortholog: histone acetyltransferase MCC1
KEGG ortholog K22767
Symbol: MCC1
EC: 2.3.1.48

[Functional classification]
* KEGG Orthology (KO) > Brite Hierarchies > Protein families: genetic information processing > Chromosome and associated proteins
* Enzymes > 2. Transferases > 2.3  Acyltransferases > 2.3.1  Transferring groups other than aminoacyl groups > 2.3.1.48  histone acetyltransferase
* Chromosome and associated proteins > Eukaryotic type > Histone modification proteins > HATs (histone acetyltransferases)

[Genes in model organisms]
* Arabidopsis thaliana (thale cress): MCC1, AT5G16800
* Oryza sativa japonica (Japanese rice): 9269142

[Cross-references]
* GO: 0004402

[References]
* Perrella G et al. Histone hyperacetylation affects meiotic recombination and chromosome segregation in Arabidopsis. Plant J 62:796-806 (2010) doi:10.1111/j.1365-313X.2010.04191.x
